FAM107A (Homo sapiens): relations recorded in Comparative Toxicogenomics Database
Gene-to-gene relations here were derived automatically, often by joining two papers through a shared chemical. They need not mean that one gene acts on the other.

FAM107A has its expression controlled by NOG [PMID 27188386].
FAM107A is affected by 1,1,1-Trichloro-2-(o-chlorophenyl)-2-(p-chlorophenyl)ethane [PMID 19371625]; 17beta-estradiol [PMID 23019147]; 17beta-hydroxy-5alpha-androstan-3-one [PMID 29581250]; 4,4'-sulfonyldiphenol [PMID 31601247]; 5-aza-2'-deoxycytidine [PMID 23300844]; Resveratrol [PMID 19371625]; Selenium [PMID 19244175]; Vitamin E [PMID 19244175]; aflatoxin B1 [PMID 27153756]; arsenite(3-) [PMID 23974009]; bis(2-ethylhexyl) phthalate [PMID 31163220]; bisphenol A [PMID 19371625, 25181051, 30816183, 31601247, 32528016]; butanal [PMID 26079696]; carbamazepine [PMID 25979313]; cisplatin [PMID 23300844]; diethylstilbestrol [PMID 19371625]; dorsomorphin [PMID 27188386]; doxorubicin [PMID 29803840]; fulvestrant [PMID 31601247]; genistein [PMID 19371625]; medroxyprogesterone acetate [PMID 20843944]; methylmercury chloride [PMID 28001369, 34089799]; phenylmercury acetate [PMID 27188386]; progesterone [PMID 17404688]; trichostatin A [PMID 26272509, 27188386].
FAM107A is affected by valproic acid [PMID 26272509, 27188386]; vorinostat [PMID 26272509, 27188386]; zearalenone [PMID 19371625]; zoledronic acid [PMID 24714768].